A drug

Properties:
- Source: Boschniakia rossica

This drug is Boschniakia herb (Non-JPS).
KEGG drug D10241
Also called: Boschniakiae herba

Classification:
- Crude drugs > Dicot plants: asterids > Orobanchaceae (broomrape family)
- Drugs listed in the Japanese Pharmacopoeia > Crude drugs (non-JPS)

Comment:
- Orobanchaceae (broomrape family) Boschniakia rossica herb; Standards for non-pharmacopoeial crude drugs

Cross-references:
- PubChem: 163312272
